Automatic matches of the figure's words to Homo sapiens gene names (unchecked): NDST1, OPRK1, MERTK, HHEX, SPRY2, RERG, SP3, PDGFRB, VEGFA, ALB, NFKB2, ASPN, ABL1, MYB, INS, GPNMB, NF1, PPARA, CCNO, TIMP1, CSK, CDR2, SOCS3, TFRC, CTSS, IRF4, IRF2, RNF20, SLPI, CD163, TNFRSF4, AHR, PTH, PARP9, SERPINB3, IL23A, RORC, GAD2, GRM3, NFKBIZ, BTK, LGALS3, OCLN, SRSF3, TGFB1, HSF1, BCL2, GNRH1, PARL, MMP2, LOXL2, KAT2B, TNFSF11, GAST, TIMP3, HRAS, SREBF1, KLF16, BHLHE40, BDNF, TGFBR2, VHL, IL24, MAPK7, MAPK14, FDFT1, MAPK3, MAPK15, PTPN14

Caption: Interactome of negatively and positively changed genes comparing differentiated NIKS with differentiated NIKS16 cells. Interactome of genes linked through statistical correlation of upregulated (A) and downregulated (B) genes from the experimental data (P < 0.05). Gray lettering and diamonds indicate genes identified in the RNA-Seq data set. Black lettering indicates linked genes. Nodes for genes identified in the data set are indicated by black box outlines. Dots/lines surrounding nodes indicate the numbers of linked pathways. The pathway analysis was produced using CluePedia (http://apps.cytoscape.org/apps/cluepedia).
Paper: RNA-Seq Analysis of Differentiated Keratinocytes Reveals a Massive Response to Late Events during Human Papillomavirus 16 Infection, Including Loss of Epithelial Barrier Function. T. Klymenko, et al. J Virol. 2017 Dec 15;91(24):e01001-17. PMC5709591, F5
Pathway figure: Interactome of negatively and positively changed genes comparing differentiated NIKS with differentiated NIKS16 cells
